Organism: Pseudomonas aeruginosa PAO1
Location: Cytoplasmic
Specific function: aminoacyl-tRNA editing activity

Protein: conserved hypothetical protein (PA3580); also called ybaK